PathWhiz transport with no transporter recorded (Rattus norvegicus)

PE(18:4(6Z,9Z,12Z,15Z)/20:5(5Z,8Z,11Z,14Z,17Z)): Endoplasmic Reticulum Membrane => Mitochondrial membrane
PC(18:4(6Z,9Z,12Z,15Z)/20:5(5Z,8Z,11Z,14Z,17Z)): Endoplasmic Reticulum Membrane <=> Mitochondrial membrane
PE(18:4(6Z,9Z,12Z,15Z)/22:0): Mitochondrial Inner Membrane => Mitochondrial membrane
PE(18:4(6Z,9Z,12Z,15Z)/22:0): Endoplasmic Reticulum Membrane => Mitochondrial membrane
PC(18:4(6Z,9Z,12Z,15Z)/22:0): Endoplasmic Reticulum Membrane <=> Mitochondrial membrane
PE(18:4(6Z,9Z,12Z,15Z)/22:1(13Z)): Mitochondrial Inner Membrane => Mitochondrial membrane
PE(18:4(6Z,9Z,12Z,15Z)/22:1(13Z)): Endoplasmic Reticulum Membrane => Mitochondrial membrane
PC(18:4(6Z,9Z,12Z,15Z)/22:1(13Z)): Endoplasmic Reticulum Membrane <=> Mitochondrial membrane
PE(18:4(6Z,9Z,12Z,15Z)/22:2(13Z,16Z)): Mitochondrial Inner Membrane => Mitochondrial membrane
PE(18:4(6Z,9Z,12Z,15Z)/22:2(13Z,16Z)): Endoplasmic Reticulum Membrane => Mitochondrial membrane
PC(18:4(6Z,9Z,12Z,15Z)/22:2(13Z,16Z)): Endoplasmic Reticulum Membrane <=> Mitochondrial membrane
PE(18:4(6Z,9Z,12Z,15Z)/22:4(7Z,10Z,13Z,16Z)): Mitochondrial Inner Membrane => Mitochondrial membrane
PE(18:4(6Z,9Z,12Z,15Z)/22:4(7Z,10Z,13Z,16Z)): Endoplasmic Reticulum Membrane => Mitochondrial membrane
PC(18:4(6Z,9Z,12Z,15Z)/22:4(7Z,10Z,13Z,16Z)): Endoplasmic Reticulum Membrane <=> Mitochondrial membrane
PE(18:4(6Z,9Z,12Z,15Z)/22:5(4Z,7Z,10Z,13Z,16Z)): Mitochondrial Inner Membrane => Mitochondrial membrane
PE(18:4(6Z,9Z,12Z,15Z)/22:5(4Z,7Z,10Z,13Z,16Z)): Endoplasmic Reticulum Membrane => Mitochondrial membrane
PC(18:4(6Z,9Z,12Z,15Z)/22:5(4Z,7Z,10Z,13Z,16Z)): Endoplasmic Reticulum Membrane <=> Mitochondrial membrane
PE(18:4(6Z,9Z,12Z,15Z)/22:5(7Z,10Z,13Z,16Z,19Z)): Mitochondrial Inner Membrane => Mitochondrial membrane
PE(18:4(6Z,9Z,12Z,15Z)/22:5(7Z,10Z,13Z,16Z,19Z)): Endoplasmic Reticulum Membrane => Mitochondrial membrane
PC(18:4(6Z,9Z,12Z,15Z)/22:5(7Z,10Z,13Z,16Z,19Z)): Endoplasmic Reticulum Membrane <=> Mitochondrial membrane
PE(18:4(6Z,9Z,12Z,15Z)/22:6(4Z,7Z,10Z,13Z,16Z,19Z)): Mitochondrial Inner Membrane => Mitochondrial membrane
PE(18:4(6Z,9Z,12Z,15Z)/22:6(4Z,7Z,10Z,13Z,16Z,19Z)): Endoplasmic Reticulum Membrane => Mitochondrial membrane
PC(18:4(6Z,9Z,12Z,15Z)/22:6(4Z,7Z,10Z,13Z,16Z,19Z)): Endoplasmic Reticulum Membrane <=> Mitochondrial membrane
PE(18:4(6Z,9Z,12Z,15Z)/24:0): Mitochondrial Inner Membrane => Mitochondrial membrane
PE(18:4(6Z,9Z,12Z,15Z)/24:0): Endoplasmic Reticulum Membrane => Mitochondrial membrane
PC(18:4(6Z,9Z,12Z,15Z)/24:0): Endoplasmic Reticulum Membrane <=> Mitochondrial membrane
PE(18:4(6Z,9Z,12Z,15Z)/24:1(15Z)): Mitochondrial Inner Membrane => Mitochondrial membrane
PE(18:4(6Z,9Z,12Z,15Z)/24:1(15Z)): Endoplasmic Reticulum Membrane => Mitochondrial membrane
PC(18:4(6Z,9Z,12Z,15Z)/24:1(15Z)): Endoplasmic Reticulum Membrane <=> Mitochondrial membrane
PE(20:0/20:0): Mitochondrial Inner Membrane => Mitochondrial membrane
PE(20:0/20:0): Endoplasmic Reticulum Membrane => Mitochondrial membrane
PC(20:0/20:0): Endoplasmic Reticulum Membrane <=> Mitochondrial membrane
PE(20:0/20:1(11Z)): Mitochondrial Inner Membrane => Mitochondrial membrane
PE(20:0/20:1(11Z)): Endoplasmic Reticulum Membrane => Mitochondrial membrane
PC(20:0/20:1(11Z)): Endoplasmic Reticulum Membrane <=> Mitochondrial membrane
PE(20:0/20:2(11Z,14Z)): Mitochondrial Inner Membrane => Mitochondrial membrane
PE(20:0/20:2(11Z,14Z)): Endoplasmic Reticulum Membrane => Mitochondrial membrane
PC(20:0/20:2(11Z,14Z)): Endoplasmic Reticulum Membrane <=> Mitochondrial membrane
PE(20:0/20:3(5Z,8Z,11Z)): Mitochondrial Inner Membrane => Mitochondrial membrane
PE(20:0/20:3(5Z,8Z,11Z)): Endoplasmic Reticulum Membrane => Mitochondrial membrane
PC(20:0/20:3(5Z,8Z,11Z)): Endoplasmic Reticulum Membrane <=> Mitochondrial membrane
PE(20:0/20:3(8Z,11Z,14Z)): Mitochondrial Inner Membrane => Mitochondrial membrane
PE(20:0/20:3(8Z,11Z,14Z)): Endoplasmic Reticulum Membrane => Mitochondrial membrane
PC(20:0/20:3(8Z,11Z,14Z)): Endoplasmic Reticulum Membrane <=> Mitochondrial membrane
PE(20:0/20:4(5Z,8Z,11Z,14Z)): Mitochondrial Inner Membrane => Mitochondrial membrane
PE(20:0/20:4(5Z,8Z,11Z,14Z)): Endoplasmic Reticulum Membrane => Mitochondrial membrane
PC(20:0/20:4(5Z,8Z,11Z,14Z)): Endoplasmic Reticulum Membrane <=> Mitochondrial membrane
PE(20:0/20:4(8Z,11Z,14Z,17Z)): Mitochondrial Inner Membrane => Mitochondrial membrane
PE(20:0/20:4(8Z,11Z,14Z,17Z)): Endoplasmic Reticulum Membrane => Mitochondrial membrane
PC(20:0/20:4(8Z,11Z,14Z,17Z)): Endoplasmic Reticulum Membrane <=> Mitochondrial membrane
PE(20:0/20:5(5Z,8Z,11Z,14Z,17Z)): Mitochondrial Inner Membrane => Mitochondrial membrane
PE(20:0/20:5(5Z,8Z,11Z,14Z,17Z)): Endoplasmic Reticulum Membrane => Mitochondrial membrane
PC(20:0/20:5(5Z,8Z,11Z,14Z,17Z)): Endoplasmic Reticulum Membrane <=> Mitochondrial membrane
PE(20:0/22:0): Mitochondrial Inner Membrane => Mitochondrial membrane
PE(20:0/22:0): Endoplasmic Reticulum Membrane => Mitochondrial membrane
PC(20:0/22:0): Endoplasmic Reticulum Membrane <=> Mitochondrial membrane
PE(20:0/22:1(13Z)): Mitochondrial Inner Membrane => Mitochondrial membrane
PE(20:0/22:1(13Z)): Endoplasmic Reticulum Membrane => Mitochondrial membrane
PC(20:0/22:1(13Z)): Endoplasmic Reticulum Membrane <=> Mitochondrial membrane
PE(20:0/22:2(13Z,16Z)): Mitochondrial Inner Membrane => Mitochondrial membrane
PE(20:0/22:2(13Z,16Z)): Endoplasmic Reticulum Membrane => Mitochondrial membrane
PC(20:0/22:2(13Z,16Z)): Endoplasmic Reticulum Membrane <=> Mitochondrial membrane
PE(20:0/22:4(7Z,10Z,13Z,16Z)): Mitochondrial Inner Membrane => Mitochondrial membrane
PE(20:0/22:4(7Z,10Z,13Z,16Z)): Endoplasmic Reticulum Membrane => Mitochondrial membrane
PC(20:0/22:4(7Z,10Z,13Z,16Z)): Endoplasmic Reticulum Membrane <=> Mitochondrial membrane
PE(20:0/22:5(4Z,7Z,10Z,13Z,16Z)): Mitochondrial Inner Membrane => Mitochondrial membrane
PE(20:0/22:5(4Z,7Z,10Z,13Z,16Z)): Endoplasmic Reticulum Membrane => Mitochondrial membrane
PC(20:0/22:5(4Z,7Z,10Z,13Z,16Z)): Endoplasmic Reticulum Membrane <=> Mitochondrial membrane
PE(20:0/22:5(7Z,10Z,13Z,16Z,19Z)): Mitochondrial Inner Membrane => Mitochondrial membrane
PE(20:0/22:5(7Z,10Z,13Z,16Z,19Z)): Endoplasmic Reticulum Membrane => Mitochondrial membrane
PC(20:0/22:5(7Z,10Z,13Z,16Z,19Z)): Endoplasmic Reticulum Membrane <=> Mitochondrial membrane
PE(20:0/22:6(4Z,7Z,10Z,13Z,16Z,19Z)): Mitochondrial Inner Membrane => Mitochondrial membrane
PE(20:0/22:6(4Z,7Z,10Z,13Z,16Z,19Z)): Endoplasmic Reticulum Membrane => Mitochondrial membrane
PC(20:0/22:6(4Z,7Z,10Z,13Z,16Z,19Z)): Endoplasmic Reticulum Membrane <=> Mitochondrial membrane
PE(20:0/24:0): Mitochondrial Inner Membrane => Mitochondrial membrane
PE(20:0/24:0): Endoplasmic Reticulum Membrane => Mitochondrial membrane
PC(20:0/24:0): Endoplasmic Reticulum Membrane <=> Mitochondrial membrane
PE(20:0/24:1(15Z)): Mitochondrial Inner Membrane => Mitochondrial membrane
PE(20:0/24:1(15Z)): Endoplasmic Reticulum Membrane => Mitochondrial membrane
PC(20:0/24:1(15Z)): Endoplasmic Reticulum Membrane <=> Mitochondrial membrane
PE(20:1(11Z)/20:1(11Z)): Mitochondrial Inner Membrane => Mitochondrial membrane
PE(20:1(11Z)/20:1(11Z)): Endoplasmic Reticulum Membrane => Mitochondrial membrane
PC(20:1(11Z)/20:1(11Z)): Endoplasmic Reticulum Membrane <=> Mitochondrial membrane
PE(20:1(11Z)/20:2(11Z,14Z)): Mitochondrial Inner Membrane => Mitochondrial membrane
PE(20:1(11Z)/20:2(11Z,14Z)): Endoplasmic Reticulum Membrane => Mitochondrial membrane
PC(20:1(11Z)/20:2(11Z,14Z)): Endoplasmic Reticulum Membrane <=> Mitochondrial membrane
PE(20:1(11Z)/20:3(5Z,8Z,11Z)): Mitochondrial Inner Membrane => Mitochondrial membrane
PE(20:1(11Z)/20:3(5Z,8Z,11Z)): Endoplasmic Reticulum Membrane => Mitochondrial membrane
PC(20:1(11Z)/20:3(5Z,8Z,11Z)): Endoplasmic Reticulum Membrane <=> Mitochondrial membrane
PE(20:1(11Z)/20:3(8Z,11Z,14Z)): Mitochondrial Inner Membrane => Mitochondrial membrane
PE(20:1(11Z)/20:3(8Z,11Z,14Z)): Endoplasmic Reticulum Membrane => Mitochondrial membrane
PC(20:1(11Z)/20:3(8Z,11Z,14Z)): Endoplasmic Reticulum Membrane <=> Mitochondrial membrane
PE(20:1(11Z)/20:4(5Z,8Z,11Z,14Z)): Mitochondrial Inner Membrane => Mitochondrial membrane
PE(20:1(11Z)/20:4(5Z,8Z,11Z,14Z)): Endoplasmic Reticulum Membrane => Mitochondrial membrane
PC(20:1(11Z)/20:4(5Z,8Z,11Z,14Z)): Endoplasmic Reticulum Membrane <=> Mitochondrial membrane
PE(20:1(11Z)/20:4(8Z,11Z,14Z,17Z)): Mitochondrial Inner Membrane => Mitochondrial membrane
PE(20:1(11Z)/20:4(8Z,11Z,14Z,17Z)): Endoplasmic Reticulum Membrane => Mitochondrial membrane
PC(20:1(11Z)/20:4(8Z,11Z,14Z,17Z)): Endoplasmic Reticulum Membrane <=> Mitochondrial membrane
PE(20:1(11Z)/20:5(5Z,8Z,11Z,14Z,17Z)): Mitochondrial Inner Membrane => Mitochondrial membrane
PE(20:1(11Z)/20:5(5Z,8Z,11Z,14Z,17Z)): Endoplasmic Reticulum Membrane => Mitochondrial membrane
PC(20:1(11Z)/20:5(5Z,8Z,11Z,14Z,17Z)): Endoplasmic Reticulum Membrane <=> Mitochondrial membrane